Ligand: bitopertin
Type: synthetic organic

Targets:
1. GlyT1 [SLC6A9] (inhibitor, inhibition; pKi 7.3; human; PMID 30080045)
2. GlyT1 [SLC6A9] (inhibitor, inhibition, selective; pEC50 7.5; human; PMID 20491477)
3. GlyT2 [SLC6A5] (inhibitor, inhibition, non-selective; pEC50 4.5; human; PMID 20491477)